Ephedroxane
KEGG compound C17902

[Properties]
Formula: C11H13NO2
Exact mass: 191.0946
Mol weight: 191.23

[Cross-references]
CAS: 16251-46-0
PubChem: 103061387
ChEBI: 81372
